Pathway figure: Biosynthetic pathway of the pilin glycan in Neisseria gonorrhoeae
Paper: Biochemical characterization of the O-linked glycosylation pathway in Neisseria gonorrhoeae responsible for biosynthesis of protein glycans containing N,N’-diacetylbacillosamine. Meredith D. Hartley, et al. Biochemistry. ;50(22):4936-4948. PMC3108506, F1
Candidate Homo sapiens genes, from OCR of the figure and alias matching: PLP1
